Curated chemical-gene interactions, Comparative Toxicogenomics Database
Organism: Homo sapiens

The compound results in increased expression of protein:
- IL1B (PMID 36627344)

The compound results in increased secretion of protein:
- IL1B (PMID 18403674)

Interactions in context:
- the compound inhibits the reaction [AQP9 protein results in increased uptake of Lactic Acid] (PMID 28798983)
- the compound inhibits the reaction [AQP9 protein results in increased uptake of Selenious Acid] (PMID 28798983)
- CASP1 protein affects the reaction [the compound results in increased secretion of IL1B protein] (PMID 18403674)
- dapansutrile affects the reaction [[lipopolysaccharide, E coli O55-B5 co-treated with the compound] affects the activity of CASP1 protein] (PMID 29378952)
- [lipopolysaccharide, E coli O55-B5 co-treated with the compound] affects the activity of CASP1 protein (PMID 29378952)
- [the compound co-treated with Tetradecanoylphorbol Acetate] results in increased activity of CASP1 protein (PMID 23430110)
- the compound promotes the reaction [[DPP7 protein results in increased cleavage of Dipeptides] which results in increased abundance of 4-nitroaniline] (PMID 16725115)
- dapansutrile inhibits the reaction [[lipopolysaccharide, E coli O55-B5 co-treated with the compound] results in increased secretion of IL18 protein] (PMID 29378952)
- [lipopolysaccharide, E coli O55-B5 co-treated with the compound] results in increased secretion of IL18 protein (PMID 29378952)
- dapansutrile inhibits the reaction [[lipopolysaccharide, E coli O55-B5 co-treated with the compound] results in increased secretion of IL1B protein] (PMID 29378952)
- Disulfiram inhibits the reaction [the compound results in increased secretion of IL1B protein] (PMID 32367036)
- [lipopolysaccharide, E coli O55-B5 co-treated with the compound] results in increased secretion of IL1B protein (PMID 29378952)
- [the compound co-treated with Tetradecanoylphorbol Acetate] results in increased expression of IL1B protein (PMID 23430110)
- NLRP3 protein affects the reaction [the compound results in increased secretion of IL1B protein] (PMID 18403674)
- PYCARD protein affects the reaction [the compound results in increased secretion of IL1B protein] (PMID 18403674)

Effects on cell and tissue processes:
- the compound results in increased apoptotic process, in HCT116 Cells (PMID 33285127)
- the compound results in increased autophagy, in HCT116 Cells (PMID 33285127)
- the compound results in decreased benzoate transport, in Caco-2 Cells (PMID 8140053)
- [the compound results in decreased benzoate transport] which results in decreased uptake of Benzoic Acid, in Caco-2 Cells (PMID 8140053)
- the compound inhibits the reaction [Omeprazole inhibits the reaction [N-Formylmethionine Leucyl-Phenylalanine results in increased calcium-mediated signaling]], in Neutrophils (PMID 17406807)
- the compound results in increased cell death, in HL-60 Cells (PMID 33285127)
- the compound inhibits the reaction [Omeprazole inhibits the reaction [CXCL8 protein results in increased leukocyte chemotaxis]], in Neutrophils (PMID 17406807)
- the compound inhibits the reaction [Omeprazole inhibits the reaction [N-Formylmethionine Leucyl-Phenylalanine results in increased leukocyte chemotaxis]], in Neutrophils (PMID 17406807)
- the compound inhibits the reaction [Pantoprazole inhibits the reaction [N-Formylmethionine Leucyl-Phenylalanine results in increased leukocyte chemotaxis]], in Neutrophils (PMID 17406807)
- the compound results in increased negative regulation of cell population proliferation, in Prostate, Cell Line, Tumor, Mesenchymal Stem Cells (PMID 30718715)
- [the compound co-treated with Tetradecanoylphorbol Acetate] results in increased protein processing, in Cells, Cultured (PMID 23430110)
- PML protein promotes the reaction [[the compound co-treated with Tetradecanoylphorbol Acetate] results in increased protein processing], in Cells, Cultured (PMID 23430110)
- Disulfiram inhibits the reaction [[Lipopolysaccharides co-treated with the compound] results in increased pyroptosis], in Monocytes, THP-1 Cells (PMID 32367036)
- [Lipopolysaccharides co-treated with the compound] results in increased pyroptosis, in Monocytes, THP-1 Cells (PMID 32367036)

Compound: Nigericin (MeSH D009550)
